Curated chemical-gene interactions, Comparative Toxicogenomics Database
Organism: Mus musculus

Effects on cell and tissue processes:
- [Atorvastatin results in decreased positive regulation of cholesterol biosynthetic process] which results in decreased abundance of the compound, in Liver (PMID 25319454)

Compound: cholest-5-ene-3,4-diol (MeSH C099828)
